Downregulation of TNFR2 decreases survival gene expression, promotes apoptosis and affects the cell cycle of gastric cancer cells
Downregulation of TNFR2 decreases survival gene expression, promotes apoptosis and affects the cell cycle of gastric cancer cells. Ana Flávia Teixeira Rossi, et al. World J Gastroenterol. 2022 Jun 28;28(24):2689-2704. PMC9260869, F6

Schematic comparison of the tumour necrosis factor-α signalling pathway and cell fate in nonsilenced AGS, shTNFR1 and shTNFR2 cells with downregulation after treatment with Helicobacter pylori extract. After the tumour necrosis factor (TNF)-α/TNFR1 interaction, TRADD, RIP1, TRAF2 and cellular inhibitor of apoptosis proteins are recruited, which results in nuclear factor-kappaB (NF-κB) activation and transcription of prosurvival and antiapoptotic genes, such as CFLIP, that inhibit the activity of the death-inducing signalling complex, which is formed after dissociation between TRADD and TNFR1. As with TNFR1, TNFR2 stimulation leads to NF-κB activation and cell survival; A: Treatment with Helicobacter pylori (H. pylori) extract resulted in increased expression of TNFR1, NFKB1, NFKB2 and CFLIP mRNAs in nonsilenced AGS cells. Therefore, the cell survival pathway is activated due to NF-kB activation (red ellipse) through the TNFR1-TNF signalling pathway with consequent production of the antiapoptotic CFLIP; B: In shTNFR1-H. pylori extract cells, TNFR1 downregulation resulted in decreased expression of TRADD and CFLIP mRNAs; however, it did not change cell fate; C: In shTNFR2-H. pylori extract cells, TNFR2 downregulation decreased the expression of TRAF2 and TRADD, decreased NFKB1, CFLIP and TNFR1 expression, and upregulated miR-19a and miR-34a. This led to an increase in apoptosis, impairing cell survival due to arrest in the G1/S transition phase.

Automatic matches of the figure's words to Homo sapiens gene names (unchecked): TRAF2, RP1, TNF, TRADD
